Candidate Homo sapiens genes, from OCR of the figure and alias matching: ROCK1, ROCK2, RHOA, CCM2, STK25, UNK

Caption: CCM3 interacts with multiple signaling complexes. The pathway identified by He et al. is highlighted. At low stoichiometric amounts, CCM3 preferentially interacts with CCM1 and CCM2, which inhibits RhoA signaling. In addition, CCM3 also promotes VEGF signaling, and it is unknown whether it associates with other proteins while complexed with VEGFR2. At high stoichiometric amounts, CCM3 binds to serine-threonine kinase 25 (STK25) and then to either CCM2 or the striatin-interacting phosphatase and kinase (STRIPAK) complex. However, the equilibrium between all of these pathways is currently unknown. Dashed arrows, unknown equilibrium; P, phosphate group. ROCK1/2, Rho-associated, coiled-coil–containing protein kinase 1/2; MLC2, myosin light chain 2; TRAF3, tumor necrosis factor receptor–associated factor 3. [Adapted from (, , , )]
Paper: Gyrate: CCM3 Dances with a Different Angiogenic Partner. Laura A. Dyer, et al. Sci Signal. ;3(122):pe17-pe17. PMC3328216, Fig. 1
Pathway figure: CCM3 interacts with multiple signaling complexes
